Possible Homo sapiens genes, matched automatically to the figure's text: NEB, SOD1, SOD2, SOD3, HMOX1, CRMP1, UTRN, DENR, DNM1L, DAPK2, MFF, GABPA, NFE2L2, CD36, FAT1, FUT1, IL17A, CD40, ARHGEF7, ASCC1, H3P40, CHUK, IKBKB, IKBKG, IKBKE, TBK1, CCL2, IL18, IL6

Caption: Schematic diagram of the macrophage proinflammatory shift that drive liver fibrosis in dairy cows with ketosis. Excessive mitochondrial fission, along with the inhibition of the Nrf2/HO-1 pathway, increases hepatic reactive oxygen species (ROS) production. The accumulation of ROS subsequently triggers NF-κB activation, promoting a proinflammatory shift in macrophages, which in turn leads to hepatic stellate cell (HSC) activation. This cascade results in the deposition of the extracellular matrix (ECM) and the progression of liver fibrosis in dairy cows with ketosis. DRP1, Dynamin-Related Protein 1; MFF, Mitochondrial Fission Factor; Nrf2, Nuclear Factor Erythroid 2-Related Factor 2; HO-1, Heme Oxygenase 1
Paper: Proteomics and cytokine array jointly reveal the role of macrophage proinflammatory shift in liver fibrosis in dairy cows with ketosis. Shiquan Zhu, et al. J Anim Sci Biotechnol. 2025;16(NA). PMC12236012, F9
Pathway figure: Macrophage proinflammatory shift that drive liver fibrosis in dairy cows with ketosis
